EC 2.8.2.2, alcohol sulfotransferase (SABIO-RK enzyme)
Other names: 3'-phosphoadenylyl-sulfate:alcohol sulfotransferase; hydroxysteroid sulfotransferase; 3beta-hydroxy steroid sulfotransferase; Delta5-3beta-hydroxysteroid sulfokinase; 3beta-hydroxy steroid sulfotransferase; 3-hydroxysteroid sulfotransferase; HST; 5alpha-androstenol sulfotransferase; cholesterol sulfotransferase; dehydroepiandrosterone sulfotransferase; estrogen sulfokinase; estrogen sulfotransferase; steroid alcohol sulfotransferase; steroid sulfokinase; steroid sulfotransferase; sterol sulfokinase; sterol sulfotransferase; alcohol/hydroxysteroid sulfotransferase; 3beta-hydroxysteroid sulfotransferase
Class: Transferases > Transferring sulfur-containing groups > Sulfotransferases

Reactions measured:
- Alcohol + 3'-Phosphoadenylyl sulfate <-> Adenosine 3',5'-bisphosphate + Alkyl sulfate
- Alcohol + 3'-Phosphoadenylyl sulfate + 3beta-Hydroxyandrost-5-en-17-one <-> Adenosine 3',5'-bisphosphate + 3beta-Hydroxyandrost-5-en-17-one 3-sulfate
- 3'-Phosphoadenylyl sulfate + Pregnenolone <-> Adenosine 3',5'-bisphosphate + Pregnenolone sulfate
- 3'-Phosphoadenylyl sulfate + 3beta-Hydroxyandrost-5-en-17-one <-> Adenosine 3',5'-bisphosphate + 3beta-Hydroxyandrost-5-en-17-one 3-sulfate
- 3'-Phosphoadenylyl sulfate + Cholesterol <-> Adenosine 3',5'-bisphosphate + Cholesterol sulfate
- 3'-Phosphoadenylyl sulfate + 24(S)-Hydroxycholesterol <-> H+ + Adenosine 3',5'-bisphosphate + (24S)-Hydroxycholesterol 3-sulfate
- 2 3'-Phosphoadenylyl sulfate + 24(S)-Hydroxycholesterol <-> 2 H+ + 2 Adenosine 3',5'-bisphosphate + (24S)-Hydroxycholesterol 3,24-disulfate
- 3'-Phosphoadenylyl sulfate + (24S)-Hydroxycholesterol 24-sulfate <-> H+ + Adenosine 3',5'-bisphosphate + (24S)-Hydroxycholesterol 3,24-disulfate
- 3'-Phosphoadenylyl sulfate + (24S)-Hydroxycholesterol 3-sulfate <-> H+ + Adenosine 3',5'-bisphosphate + (24S)-Hydroxycholesterol 3,24-disulfate
- 3'-Phosphoadenylyl sulfate + Estradiol-17beta <-> Adenosine 3',5'-bisphosphate + Estradiol-17beta 3-sulfate
- 3'-Phosphoadenylyl sulfate + Diethylstilbestrol <-> Adenosine 3',5'-bisphosphate + Diethylstilbestrol sulfate